A biochemical reaction

Equation:
Demethylcitalopram + Oxygen + H2O <=> Citalopram aldehyde + Methylamine + Hydrogen peroxide

Compounds:
H2O (C00001, H2O)
Oxygen (C00007, O2)
Hydrogen peroxide (C00027, H2O2)
Methylamine (C00218, CH5N)
Demethylcitalopram (C16608, C19H19FN2O)
Citalopram aldehyde (C16612, C18H14FNO2)

Substrate-product pairs:
Demethylcitalopram / Citalopram aldehyde (RC00225)
Methylamine / Demethylcitalopram (RC00807)
Oxygen / Hydrogen peroxide (RC02755)

Pathways:
Drug metabolism - cytochrome P450 (map00982)

Name of this reaction: demethylcitalopram:oxygen oxidoreductase(deaminating)(flavin-containing)
KEGG reaction R08347

Enzymes:
monoamine oxidase (EC 1.4.3.4)

Orthologs:
monoamine oxidase (MAO, aofH, K00274): human MAOA, MAOB

Comment:
monoamine oxidase
